Possible Homo sapiens genes, matched automatically to the figure's text: GJB1, ATP8A2, NFKB1, MTG1, CGAS, CHUK, IKBKB, IKBKG, IKBKE, TBK1, STING1, IRF3

Caption: The activation of cGAS-STING signaling pathway with endogenous DNA as an example. When cGAS bind to DNA, ATP and GTP act as substrates to activate cGAS to catalyze the formation of cGAMP, which is a second messenger to activate STING. cGAMP also transactivates STING in adjacent cells with the help of gap junction proteins such as Cx32. Activated STING is firstly palmitoylated in the Golgi apparatus and then recruits the TBK1. Conversely, the C-terminal domain of STING is phosphorylated by TBK1, and phosphorylated STING recruits RF3, which is also phosphorylated and dimerizes by TBK1. Finally, dimerized IRF3 enters the nucleus and plays its role in the transcription of IFN-1 and ISGs. Moreover, STING can also bind to IKK and activate its mediated NF-κB.
Paper: cGAS-STING Signaling Pathway and Liver Disease: From Basic Research to Clinical Practice. Bangjie Chen, et al. Front Pharmacol. 2021;12:719644. PMC8416453, F1
Pathway figure: cGAS-STING Signaling Pathway and Liver Disease: From Basic Research to Clinical Practice
